MNXR95207: Acetoacetate transport via proton symport

Reaction: PMF (MNXM01) [side 1] + acetoacetate (MNXM729595) [side 1] = PMF (MNXM01) [side 2] + acetoacetate (MNXM729595) [side 2]
Mass and charge balanced. Transport between compartments.
Compounds:
- PMF (MNXM01; mnx:PMF), H, charge 1, SMILES [H+]
- acetoacetate (MNXM729595; chebi:13705), C4H5O3, charge -1, SMILES CC(=O)CC(=O)[O-]

The same reaction in each source database:
- BiGG ACACt2 (Acetoacetate transport via proton symport): Acetoacetate [cytosol] + H+ [cytosol] = Acetoacetate [extracellular] + H+ [extracellular]
- BiGG ACACt2m (Acetoacetate mitochondrial transport via H+ symport): H+ [mitochondrion] + Acetoacetate [mitochondrion] = Acetoacetate [cytosol] + H+ [cytosol]
- BiGG ACACt2pp (Acetoacetate transport via proton symport (periplasm)): Acetoacetate [cytosol] + H+ [cytosol] = Acetoacetate [periplasm] + H+ [periplasm]
- Rhea 71775: acetoacetate(out) + H(+)(out) = acetoacetate(in) + H(+)(in)
- ModelSEED rxn05484 (acetoacetate transport via proton symport; ACACt2; acetoacetatetransportviaprotonsymport): H+ [outside] + Acetoacetate [outside] = H+ [inside] + Acetoacetate [inside]
- ModelSEED rxn08029 (acetoacetate transport via proton symport  (periplasm); ACACt2pp; acetoacetate transport via proton symport; acetoacetatetransportviaprotonsymport): H+ [outside] + Acetoacetate [outside] = H+ [inside] + Acetoacetate [inside]
- VMH ACACt2: h [extracellular] + Acetoacetate [extracellular] => h [cytosol] + Acetoacetate [cytosol]
- VMH ACACt2m: h [cytosol] + Acetoacetate [cytosol] => h [mitochondrion] + Acetoacetate [mitochondrion]
- VMH ACACt2pp: h [periplasm] + Acetoacetate [periplasm] => h [cytosol] + Acetoacetate [cytosol]
